mannosylphosphate transferase
KEGG ortholog K05537
Symbol: KTR6
EC: 2.7.8.-

Pathways:
  Various types of N-glycan biosynthesis (map00513)
  Metabolic pathways (map01100)

Functional classification:
  KEGG Orthology (KO) > Brite Hierarchies > Protein families: metabolism > Glycosyltransferases
  Glycosyltransferases > Glycan extension > Yeast mannan chain

Genes in model organisms:
  Saccharomyces cerevisiae (budding yeast): KTR6

Cross-references:
  COG: COG5020
  GO: 0000031
  CAZy: GT15

References:
  Wang XH et al. MNN6, a member of the KRE2/MNT1 family, is the gene for mannosylphosphate transfer in Saccharomyces cerevisiae. J Biol Chem 272:18117-24 (1997) PMID:9218445
